phosphatidylserine dihexadecanoyl (cpd15555) in ModelSEED biochemistry

formula C38H72NO10P, charge -2, mass 733.0

BiGG ps160

Formed in:
- L-Serine + CDP-1,2-dihexadecanoylglycerol <=> CMP + 2 H+ + phosphatidylserine dihexadecanoyl (rxn09208, EC 2.7.8.8)
Consumed in:
- 2 H+ + phosphatidylserine dihexadecanoyl <=> CO2 + phosphatidylethanolamine dihexadecanoyl (rxn09200, EC 4.1.1.65)